Polypeptide chain elongation in Exiguobacterium sp. (strain ATCC BAA-1283 / AT1b)

Class: Protein biosynthesis

Member: Elongation factor P, gene efp (EAT1b_0526), UniProt C4L3G0
  Location: Cytoplasm
  Function: Involved in peptide bond synthesis. Stimulates efficient translation and peptide-bond synthesis on native or reconstituted 70S ribosomes in vitro. Probably functions indirectly by altering the affinity of the ribosome for aminoacyl-tRNA, thus increasing their reactivity as acceptors for peptidyl transferase.
  Evidence for the pathway: by sequence model
